Text mining of the figure suggests these Homo sapiens genes: TOE1, ADAR, POLI, B2M, TGFA, IDO1, LAG3, TAM, BTLA, TIGIT

Caption: Mechanisms of resistance to immunotherapy. (A) Tumor intrinsic mechanisms that are associated with resistance to immunotherapy include lack of tumor immunogenicity (low TMB, heterogenous antigens, mutation of certain genes, and IPRES transcriptional signatures), deficiency in antigen presentation (alterations in INF-γ signaling pathway, HLA LOH, B2M, and TAP deletion), aberrations in several signaling pathways (MAPK, PI3K, WNT, and IFN), and absent PD-L1 expression. (B) Host-related characteristics that lead to primary or secondary resistance include the gut microbiome, diet, concomitant medications, inflammation state, and autoimmunity. (C) Tumor extrinsic mechanisms involved in resistance to immunotherapy include T cell-related factors (alternative immune checkpoints, T cell exhaustion and phenotype alteration, TCR repertoire, and epigenetic modification), immunosuppressive cells (Treg, MDSC, and M2-TAM), and cytokines and metabolites (e.g., TGF-β, adenosine) released into the tumor microenvironment. Factors in the solid text boxes are involved in primary resistance, whereas those in the dotted text boxes are involved in secondary or acquired resistance. Factors with solid and dotted dual text boxes are involved in both. Cytokines with “+” and “-” represent positive and negative modulators to antitumor immune response, respectively. Abbreviations: TME, tumor microenvironment; MHC, major histocompatibility complex; TCR, T cell receptor; Treg, regulatory T cell; MDSC, myeloid-derived suppressor cell; M2-TAM, type II tumor-associated macrophage; ICR, immune checkpoint receptor; CAF, cancer-associated fibroblast; and IPRES, innate anti-PD-1 resistance.
Paper: The Resistance Mechanisms of Lung Cancer Immunotherapy. Fen Wang, et al. Front Oncol. 2020;10:568059. PMC7606919, F1
Pathway figure: Resistance to immunotherapy
